aminodeoxychorismate lyase (ABZ2, UniProt Q03266)

Organism: Saccharomyces cerevisiae S288C
EC: 4.1.3.38

Function
Converts 4-amino-4-deoxychorismate into 4-aminobenzoate (PABA) and pyruvate.

Reactions catalysed
4-amino-4-deoxychorismate => p-Aminobenzoic acid + Hydrogen Ion + Pyruvic acid